4-aminobutanoate(out) + n H(+)(in) = 4-aminobutanoate(in) + n H(+)(out)
Rhea reaction RHEA:70979

Left side:
- 4-aminobutanoate [γ-aminobutyric acid zwitterion] (outside): CHEBI:59888; formula C4H9NO2, charge 0; SMILES [NH3+]CCCC(=O)[O-]
- n x H(+) [hydron] (inside): CHEBI:15378; formula H, charge 1; SMILES [H+]
Right side:
- 4-aminobutanoate [γ-aminobutyric acid zwitterion] (inside): CHEBI:59888; formula C4H9NO2, charge 0; SMILES [NH3+]CCCC(=O)[O-]
- n x H(+) [hydron] (outside): CHEBI:15378; formula H, charge 1; SMILES [H+]
Reaction SMILES (left to right): [NH3+]CCCC(=O)[O-].[H+].[H+].[H+].[H+].[H+]>>[NH3+]CCCC(=O)[O-].[H+].[H+].[H+].[H+].[H+]
Status: approved, transport across a membrane, chemically balanced.
Comment: The stoichiometry of proton exchange for neurotransmitter uptake remains unknown.

Enzymes curated in Swiss-Prot (6 proteins, 6 organisms):
- Mus musculus (Mouse): Slc32a1, Vesicular inhibitory amino acid transporter (O35633; experimental; PMID:16701208, PMID:26912364, PMID:27601664, PMID:9395291)
- Rattus norvegicus (Rat): Slc32a1, Vesicular inhibitory amino acid transporter (O35458; experimental; PMID:9349821)
- Homo sapiens (Human): SLC32A1, Vesicular inhibitory amino acid transporter (Q9H598; by similarity)
- Macaca fascicularis (Crab-eating macaque) (Cynomolgus monkey): SLC32A1, Vesicular inhibitory amino acid transporter (Q95KE2; by similarity)
- Xenopus laevis (African clawed frog): slc32a1, Vesicular inhibitory amino acid transporter (Q6PF45; by similarity)
- Xenopus tropicalis (Western clawed frog) (Silurana tropicalis): slc32a1, Vesicular inhibitory amino acid transporter (Q6DIV6; by similarity)

Literature: PMID:27601664, PMID:26912364, PMID:16701208
